ApoE signalling
Organism: Mus musculus
Source: CellChatDB v2

Ligand -> receptor pairs (+ joins subunits):
1. Apoe -> Trem2+Tyrobp (cell-cell contact; PMID 27477015)

Ligand-side genes: Apoe (Apolipoprotein E)
Receptor genes: Trem2 (Triggering receptor expressed on myeloid cells 2); Tyrobp (TYRO protein tyrosine kinase-binding protein)